Receptor: Ncam1
Organism: Mus musculus
Protein name: Neural cell adhesion molecule 1

Ligands in cell-cell communication lists:
1. Ncam1 (Neural cell adhesion molecule 1): listed by Baccin 2020, CellChatDB v2, ConnectomeDB2025, NicheNet v1; NCAM signalling; cell-cell contact; KEGG: mmu04514; inferred from the human pair; membrane ligand; curators' verdict: correct; PMID 15118102, 16510522
2. Agrn (Agrin): listed by ConnectomeDB2025, NicheNet v1; inferred from the human pair; predicted; PMID 8807193
3. Artn (Artemin): listed by ConnectomeDB2025, NicheNet v1; inferred from the human pair; predicted; PMID 30853893
4. Cntn2 (Contactin-2): listed by ConnectomeDB2025, NicheNet v1; inferred from the human pair; predicted; PMID 12139915
5. Gdnf (Glial cell line-derived neurotrophic factor): listed by ConnectomeDB2025, NicheNet v1; inferred from the human pair; predicted; PMID 12837245
6. L1cam (Neural cell adhesion molecule L1): listed by Baccin 2020, NicheNet v1; membrane ligand; curators' verdict: correct
7. Robo3 (Roundabout homolog 3): listed by Baccin 2020, ConnectomeDB2025; most lists have ligand and receptor the other way round; inferred from the human pair; membrane ligand; curators' verdict: correct; PMID 16226035
8. App (Amyloid-beta precursor protein): listed by NicheNet v1; predicted
9. Bdnf (Neurotrophic factor BDNF precursor form): listed by NicheNet v1; predicted
10. Cntn1 (Contactin-1): listed by ConnectomeDB2025; inferred from the human pair; PMID 12139915
11. Col4a1 (Collagen alpha-1(IV) chain): listed by NicheNet v1; predicted
12. Fgfr1 (Fibroblast growth factor receptor 1): listed by Baccin 2020; most lists have ligand and receptor the other way round; membrane ligand; curators' verdict: correct; PMID 20038681
13. Fgfr2 (Fibroblast growth factor receptor 2): listed by Baccin 2020; most lists have ligand and receptor the other way round; membrane ligand; curators' verdict: correct; PMID 21710437
14. Gfra1 (GDNF family receptor alpha-1): listed by Baccin 2020; most lists have ligand and receptor the other way round; membrane ligand; curators' verdict: incorrect
15. Mdk (Midkine): listed by NicheNet v1; predicted
16. Ncan (Neurocan core protein): listed by ConnectomeDB2025; PMID 29670169, 7513709
17. Nrtn (Neurturin): listed by NicheNet v1; predicted
18. Prnp (Major prion protein): listed by ConnectomeDB2025; PMID 11743735
19. Pspn (Persephin): listed by NicheNet v1; predicted
20. Ptprz1 (Receptor-type tyrosine-protein phosphatase zeta): listed by Baccin 2020; membrane ligand; curators' verdict: correct; PMID 9117260
21. Robo1 (Roundabout homolog 1): listed by Baccin 2020; most lists have ligand and receptor the other way round; membrane ligand; curators' verdict: not expressed